Relations of Homo sapiens (3Z,6Z)-dodecadienoyl-CoA in Recon X, through Pathway Commons
Pathway Commons derived these pairs by rule from the database's reactions. Any PMIDs belong to those reactions, and may not test the pair.

(3Z,6Z)-dodecadienoyl-CoA is produced from (2-trans,6-cis)-dodeca-2,6-dienoyl-CoA [PMID 10407780]; FAD [PMID 20195903, 20490924]; coenzyme A(4-) [PMID 7923814, 9568246, 9920399, 10407780, 20195903, 20490924 and 1 more].
(3Z,6Z)-dodecadienoyl-CoA is used to produce (2-trans,6-cis)-dodeca-2,6-dienoyl-CoA [PMID 2303409, 10407780, 10419495]; coenzyme A(4-) [PMID 7923814, 9568246, 9920399, 10407780].
(3Z,6Z)-dodecadienoyl-CoA reacts with acetyl-CoA(4-) [PMID 7923814, 9568246, 9920399, 10407780].